A biosynthetic gene cluster
Organism: Paenibacillus mucilaginosus KNP414 (NCBI taxon 1036673)
Biosynthetic class: other
Locus: CP002869.1, positions 1977285-1986533
Annotation: completeness unknown, quality questionable.

Genes, in cluster order
- KNP414_01894 (AEI40456.1; 276 aa, + strand): hypothetical protein. predicted role: biosynthetic; domains CntL
- KNP414_01895 (AEI40457.1; 440 aa, + strand): hypothetical protein. predicted role: biosynthetic; domains CntM
- KNP414_01896 (AEI40458.1; 532 aa, + strand): ABC transporter substrate binding protein. predicted role: transport
- KNP414_01897 (AEI40459.1; 310 aa, + strand): ABC transporter permease protein. predicted role: transport
- KNP414_01898 (AEI40460.1; 297 aa, + strand): ABC transporter permease protein. predicted role: transport
- KNP414_01899 (AEI40461.1; 265 aa, + strand): ABC transporter ATP binding protein. predicted role: transport
- KNP414_01900 (AEI40462.1; 247 aa, + strand): ABC transporter ATP binding protein. predicted role: transport
- KNP414_01901 (AEI40463.1; 405 aa, + strand): hypothetical protein. predicted role: transport

References: PMID 32817386

This cluster makes bacillopaline (MIBiG BGC0002488).

Compounds
- bacillopaline: SMILES O=C(O)CCC(NC(CCNC(CC1=CN=C[NH]1)C(=O)O)C(=O)O)C(=O)O; database ids npatlas:NPA032932